1,2-Dihydroxybenzene-3,5-Disulfonic Acid Disodium Salt
Bos taurus, Comparative Toxicogenomics Database, MeSH D014013

Interactions in context:
- 1,2-Dihydroxybenzene-3,5-Disulfonic Acid Disodium Salt inhibits the reaction [Cyclosporine results in decreased activity of ACO2 protein] (PMID 20106845)
- 1,2-Dihydroxybenzene-3,5-Disulfonic Acid Disodium Salt inhibits the reaction [Cyclosporine results in decreased activity of SOD2 protein] (PMID 20106845)

Effects on cell and tissue processes:
- 1,2-Dihydroxybenzene-3,5-Disulfonic Acid Disodium Salt inhibits the reaction [Cyclosporine results in increased superoxide anion generation], in Aorta, Endothelial Cells, Cells, Cultured (PMID 20106845)
